RSC complex
Organism: Saccharomyces cerevisiae S288C
Source: CYC2008 curated catalogue

Subunits:
- ARP7
- ARP9
- HTL1
- LDB7
- NPL6
- RSC1
- RSC2
- RSC3
- RSC30
- RSC4
- RSC58
- RSC6
- RSC8
- RSC9
- RTT102
- SFH1
- STH1

Method: Co-purification
References: PMID 8980231